Hnrnpl: innate immunity interactions
Curated in InnateDB. Organism: Mus musculus.

- Hnrnpl interacts with Ppp2ca (physical association). pull down, fibroblast, embryonic fibroblast cell line, PMID 17163575